Transcription factor: JUN (Jun proto-oncogene, AP-1 transcription factor subunit) (part 1 of 2)
Species: Homo sapiens
Database: CollecTRI
Content: signed transcription factor to target gene interactions collected from curated and text-mined resources

Activated targets (313):
- ETV1: ExTRI, NTNU curated; PMID 17634427
- MGMT: ExTRI, NTNU curated, TRRUST; PMID 10942771, 9731508
- SELE (selectin E): ExTRI, NTNU curated; PMID 9103451, 9317150
- NOTCH4: ExTRI, NTNU curated; PMID 17220278, 21679465, 23917222
- CCL7: CytReg; PMID 19299558
- TNFAIP6: ExTRI, SIGNOR; PMID 7935377, 8454627
- C5 (complement C5): NTNU curated; PMID 18187666
- EZR: DoRothEA-A, ExTRI, HTRI, NTNU curated, TRRUST; PMID 19164283
- GAST: ExTRI, TFactS; PMID 16139800, 9142914
- DKK1: ExTRI, GEREDB; PMID 11867524, 23752183
- MYC: ExTRI, NTNU curated, TRRUST; PMID 14523011, 1774959, 18037408, 20410304, 21607323, 21835891, 2498162, 8276360
- PLAU (plasminogen activator, urokinase): ExTRI, NTNU curated, TRRUST; PMID 10454570, 11115541, 11774399, 8123597, 8570190
- LORICRIN: ExTRI, TRRUST; PMID 12200429
- CXCL8: CytReg, DoRothEA-A, ExTRI, HTRI, NTNU curated, TFactS, TRRUST; PMID 10817569, 10969814, 11120852, 11399048, 11864912, 12209633, 12218154, 12643600, 12716652, 14612204, 14670967, 14686613 and 24 more
- PTX3: TFactS
- LHB: ExTRI, NTNU curated; PMID 10787426, 16627584
- HBG2: Pavlidis2021; PMID 19861239
- HGF: NTNU curated; PMID 10713700
- TNFRSF8: NTNU curated; PMID 12875982, 17973241
- MMP7: ExTRI, NTNU curated, TFactS, TRRUST; PMID 11158322, 11774399, 12851697, 12958188, 16494848, 18600430, 1899216, 19426720
- PTHLH: ExTRI, GEREDB, NTNU curated; PMID 8427983
- SRC: ExTRI, GEREDB; PMID 14736735, 16798740, 18216279, 23533633, 7499226
- LAMB1 (laminin subunit beta 1): NTNU curated; PMID 8645318
- FGF2: ExTRI, NTNU curated; PMID 10559225, 10913304, 11281649, 11551904, 23331079, 23485603, 9456251
- SMURF1: ExTRI, NTNU curated; PMID 24631292
- PTPRO: ExTRI, NTNU curated; PMID 19095770, 22001392
- MMP2 (matrix metallopeptidase 2): ExTRI, GEREDB, NTNU curated, TRRUST; PMID 11414701, 14767528, 15212943, 15777790, 16000878, 17116726, 19268464, 19940138, 20353950
- CCL20 (C-C motif chemokine ligand 20): GEREDB; PMID 19350575
- DNAJB4: NTNU curated; PMID 17510411
- IL12B: CytReg, ExTRI, GEREDB, TRRUST; PMID 11279072, 14688340, 15187114, 15270850, 25567680
- TRPC6: GEREDB; PMID 12529250
- NR0B2: ExTRI, GEREDB, NTNU curated, TFactS; PMID 12842887, 15292277, 19322021
- KITLG: CytReg, ExTRI; PMID 15464728, 17145782, 7521696
- CR2: TFactS
- GZMB: NTNU curated; PMID 12700414, 2233710, 9857074
- IL18: CytReg, TFactS; PMID 10975835
- SERPINE1: ExTRI, NTNU curated; PMID 10591684, 11223948, 11440364, 12390531, 12905745, 14592829, 15069077, 16105028, 17890327, 19088796, 19288028, 19887897 and 5 more
- PPM1D: ExTRI, NTNU curated; PMID 20093361
- CCK: TFactS, TRRUST; PMID 1360635
- FSHR: NTNU curated; PMID 12021044
- FN1: ExTRI, NTNU curated; PMID 10325245, 10421838, 11052809, 11896591, 21479385, 23744703, 24342046, 9756884
- NOX5: TRRUST; PMID 22348975
- SERPINF2: TFactS
- BDKRB1: TFactS
- MDM2: GEREDB, TFactS; PMID 10348347
- NFATC4: NTNU curated; PMID 17108007
- HSPA4: ExTRI, NTNU curated; PMID 20566634
- RHOB: ExTRI, TRRUST; PMID 21565167, 24636898
- EPO: ExTRI, NTNU curated; PMID 22138754
- IL4: CytReg, ExTRI, TFactS; PMID 10772943, 12594266, 15546613, 21454593, 21989417, 8996240, 9133600, 9310836, 9889198
- VEGFA: DoRothEA-A, ExTRI, HTRI, NTNU curated, TFactS, TRRUST; PMID 10885623, 11204570, 11281649, 11353786, 11678207, 11731421, 12163680, 14602779, 15039660, 15277220, 16328781, 17341624 and 8 more
- CXCL10: CytReg, ExTRI; PMID 19299558, 23250032
- CHGA: TFactS
- SAT1: NTNU curated; PMID 12713736
- CCL2: CytReg, ExTRI, TRRUST; PMID 10918580, 12667961, 14752027, 18024959, 18443042, 19162185, 19299558, 19371341, 22674286, 23583295, 26554515
- IGF1: DoRothEA-A, ExTRI, HTRI, NTNU curated; PMID 19103645, 19920132, 8206951, 8439327
- TNFSF11: ExTRI, GEREDB; PMID 15314684, 19671684, 22344299
- KLK6: NTNU curated; PMID 9495317
- F3: ExTRI, NTNU curated, TRRUST; PMID 11057875, 14603525, 15201277, 15636197, 20671239, 23038262, 7615158, 8647847, 9081693, 9585253
- MIR206 (microRNA 206): ExTRI, GEREDB, NTNU curated; PMID 19721712
- VCAN: NTNU curated; PMID 19269971
- LGALS3: ExTRI, NTNU curated, TRRUST; PMID 12788225, 16285957
- CSF2: CytReg, DoRothEA-A, ExTRI, GEREDB, NTNU curated, TFactS, TRRUST; PMID 10330159, 11509589, 12760745, 15840658, 1900839, 19890352, 7579683, 8135780, 8524292, 9190901, 9862439
- VIM (vimentin): DoRothEA-A, ExTRI, GEREDB, TFactS; PMID 14654785, 16831196, 2922288, 7986748
- EPHX2: ExTRI, NTNU curated; PMID 17495027
- NEIL1: TRRUST; PMID 16118226
- EDN1: ExTRI, TFactS, TRRUST; PMID 12208352, 16740983, 1918021, 21216243, 21239258, 22301113
- SPRR1B: ExTRI, NTNU curated, TRRUST; PMID 10918063, 11792626, 12682075
- MMP11: ExTRI, NTNU curated; PMID 11978551
- PRDX1: ExTRI, NTNU curated; PMID 12960165
- JUN: ExTRI, NTNU curated, TRRUST; PMID 10022869, 10366004, 10471787, 10535756, 10582624, 11281649, 12054430, 12414794, 12605669, 12799614, 12944913, 1321269 and 52 more
- LAMC2: NTNU curated; PMID 10749670
- COL6A1: TFactS
- LDHA: ExTRI, TRRUST; PMID 15794924, 9723176
- FASLG: CytReg, ExTRI, NTNU curated, TRRUST; PMID 10744679, 10811113, 11003676, 11397794, 12618758, 14563113, 15160330, 15546613, 18196534, 19670268, 9468493, 9660938 and 2 more
- IL5 (interleukin 5): CytReg, DoRothEA-A, ExTRI, GEREDB, TFactS; PMID 10491186, 11579103, 12452838, 16373364, 17687519, 17845581, 7592673, 7615560, 8120390, 9234684
- MMP1: DoRothEA-A, ExTRI, HTRI, NTNU curated, TFactS, TRRUST; PMID 10206959, 10913304, 10914841, 10995748, 11156425, 11259586, 12871225, 14550555, 15027120, 15090544, 15467742, 16317516 and 14 more
- IL21 (interleukin 21): CytReg; PMID 22983707
- BRF1: ExTRI, NTNU curated; PMID 21106530
- IL1RN: CytReg; PMID 11933077
- IL6: CytReg, ExTRI, NTNU curated, TFactS, TRRUST; PMID 10037779, 10202034, 10542237, 11120852, 12667961, 15158360, 15389813, 17341596, 18502099, 19687301, 20225236, 20351184 and 11 more
- TSLP: NTNU curated; PMID 20656951, 21148792
- IL5RA: ExTRI, TFactS, TRRUST; PMID 9742933
- MYOG: ExTRI, GEREDB; PMID 1313772, 1325437, 8264634, 8398078
- TNFRSF10B: NTNU curated; PMID 22065586
- CFI: SIGNOR; PMID 10630630
- GCSH: TFactS
- SLC38A1: NTNU curated; PMID 17323379
- PADI3: ExTRI, NTNU curated; PMID 18923650
- NPPA: ExTRI, GEREDB, NTNU curated; PMID 12729799, 1530876, 15961069, 16690042, 8417355, 8507443, 9295358
- AFP: ExTRI, NTNU curated; PMID 1708774, 7537266
- GFAP: ExTRI, NTNU curated; PMID 24123203
- MMP26 (matrix metallopeptidase 26): TFactS
- OXTR: ExTRI, NTNU curated, TRRUST; PMID 10218980, 15494465, 16569740
- PTN: ExTRI, TRRUST; PMID 16199533
- IL32: CytReg, ExTRI; PMID 18239058, 22413812
- CASP14: NTNU curated; PMID 18424262
- PTGS2: DoRothEA-A, ExTRI, GEREDB, HTRI, NTNU curated, TFactS, TRRUST; PMID 10668496, 10811116, 11234900, 11278336, 11356200, 11901151, 11980644, 12057991, 12086396, 15238218, 15525691, 15772294 and 20 more
- ECEL1: ExTRI, GEREDB; PMID 18192274
- TFPI2: TFactS
- ITGA5: ExTRI, GEREDB, TFactS; PMID 17384273, 21343398
- DIO3 (iodothyronine deiodinase 3): NTNU curated; PMID 12943987
- HDC: ExTRI, GEREDB; PMID 9142914, 9341140
- CD68: ExTRI, GEREDB; PMID 9479000
- RARB: TRRUST; PMID 9377582
- NECTIN2: ExTRI, NTNU curated, Pavlidis2021; PMID 16250013
- PES1: ExTRI, NTNU curated; PMID 22860098
- MEF2D: TRRUST; PMID 12054430
- CTNNB1: NTNU curated, TFactS; PMID 14706452
- SOX7: TRRUST; PMID 22171135
- HBEGF: ExTRI, GEREDB; PMID 12791271, 15761212, 7649477, 9111309
- HMOX1: ExTRI, GEREDB, NTNU curated; PMID 18689604, 20486760, 20833713, 24755082, 8774698, 8872603
- CD69 (CD69 molecule): GEREDB; PMID 9580241
- CYP4A11: ExTRI, GEREDB, NTNU curated; PMID 17481938
- CYP1A2: ExTRI, GEREDB, TRRUST; PMID 12135113
- TNF: CytReg, ExTRI, NTNU curated, TFactS, TRRUST; PMID 10318823, 10551799, 10688670, 10748079, 10754326, 10837498, 10913190, 10952728, 10954918, 11087751, 11490006, 11739517 and 30 more
- SPI1: ExTRI, GEREDB, TRRUST; PMID 10411939, 17283046, 9178763, 9988737
- CLU: NTNU curated; PMID 10215617, 10406964, 15313936, 21995960, 9334243
- TNC: ExTRI, TRRUST; PMID 9154819
- IGFBP4: ExTRI, NTNU curated; PMID 14767471
- EGFR: ExTRI, TRRUST; PMID 10803405, 15923621, 16170369, 16423552, 18604200, 23455325
- APOC3 (apolipoprotein C3): ExTRI, GEREDB, TRRUST; PMID 11229886, 9760243
- DEFB103B: GEREDB; PMID 19734018
- IL24: CytReg, ExTRI, TRRUST; PMID 10942517, 21357535
- CD82: GEREDB, TFactS, TRRUST; PMID 10913345, 15580298
- ZFP36: GEREDB; PMID 7682301
- BMP2 (bone morphogenetic protein 2): ExTRI, GEREDB; PMID 18495116, 19009553
- DEFB4B: NTNU curated; PMID 16417227
- CRYGB: TFactS
- GCLM (glutamate-cysteine ligase modifier subunit): ExTRI, TFactS; PMID 16011481
- PCNA: ExTRI, GEREDB; PMID 1352831, 15205327, 19940138, 22550165, 23078099
- RASA1: GEREDB; PMID 10712588
- CD40LG: TFactS
- PENK: ExTRI, GEREDB, TRRUST; PMID 1491720, 2512642, 7477937, 7935470, 8632147, 8931456, 9147818
- TPSD1: ExTRI, NTNU curated; PMID 11157480, 11741327, 16730810
- UGT2B15: DoRothEA-A, HTRI, TRRUST; PMID 19487245
- S100A2: NTNU curated; PMID 22747445
- NEFL: TRRUST; PMID 8180132
- KRT14: TFactS
- SLC46A1: TFactS; PMID 19643086
- DUSP1: ExTRI, NTNU curated; PMID 19585511, 20702711
- CXCL16: CytReg, GEREDB; PMID 15890643
- SOCS3: ExTRI, NTNU curated; PMID 17609438, 18571793
- CDKN2A: ExTRI, NTNU curated; PMID 21555589
- FABP4: GEREDB; PMID 20145251
- IFI16: GEREDB; PMID 17339605, 18374989
- MYB: ExTRI, GEREDB, TFactS, TRRUST; PMID 12475180, 1527086, 8670250
- PSEN2 (presenilin 2): NTNU curated; PMID 12021387, 12403846
- CLDN2: NTNU curated; PMID 22546605
- SERPINB5: ExTRI, NTNU curated, TFactS; PMID 21187389, 2124518, 9040939
- MCL1: NTNU curated; PMID 20472895
- VDR: ExTRI, TRRUST; PMID 15930183, 17121851
- PTPN6: ExTRI, GEREDB, NTNU curated; PMID 11278771
- LYPD3: ExTRI, GEREDB; PMID 17278103
- CALCB: NTNU curated; PMID 17481780
- STMN1: ExTRI, TRRUST; PMID 15474303, 17182846
- SYK: ExTRI, NTNU curated, TRRUST; PMID 22354960
- NTS: ExTRI, GEREDB, TRRUST; PMID 7476995, 7791794
- CXCL9: CytReg; PMID 19299558
- PSEN1: ExTRI, NTNU curated; PMID 18374905
- REN: ExTRI, GEREDB, TFactS, TRRUST; PMID 15238629, 9690204
- TFF1: ExTRI, NTNU curated, TRRUST; PMID 12021387, 16452188, 16651411, 17317669
- GJA1: ExTRI, TRRUST; PMID 10421804, 12064606, 15618352, 16978907, 8606973
- STAT3: NTNU curated; PMID 22586032
- TNFSF15: CytReg, IntAct; PMID 23642711
- NR4A1: ExTRI, GEREDB, NTNU curated; PMID 10567637, 10772826, 16264271, 18163434, 19751824, 20847229, 7969116, 8413214
- IL13RA2: GEREDB; PMID 17287216
- PLAUR: DoRothEA-A, ExTRI, HTRI, NTNU curated, TFactS, TRRUST; PMID 10471035, 11234878, 15040011, 15963460, 16893520, 17510314, 20736951, 8761947, 8798512
- DDIT3: ExTRI, SIGNOR, TFactS, TRRUST; PMID 12069855, 19299913, 22622069
- SERPINB2 (serpin family B member 2): ExTRI, NTNU curated; PMID 22334683, 9037208
- SPATA12: NTNU curated; PMID 22981541
- HSD3B2: SIGNOR; PMID 19022561
- BGLAP: ExTRI, NTNU curated; PMID 15831452, 17308994, 2124710, 9257196
- MT2A: TFactS
- CEBPD: ExTRI, GEREDB, TFactS; PMID 17965828, 20506344
- KRT17 (keratin 17): GEREDB; PMID 9495317
- IVL: ExTRI, GEREDB, NTNU curated, TFactS; PMID 15025563, 15037572, 15586248, 15790882, 16374477, 17205062, 17882273, 20006635, 21966511, 22649503, 7759510, 9424084 and 1 more
- GATA1: TFactS
- SOD2: TFactS, TRRUST; PMID 15330761
- RELB: ExTRI, NTNU curated, TRRUST; PMID 15596805, 17446175
- PLAT: ExTRI, NTNU curated, TRRUST; PMID 12960165, 1331936, 16515541, 18982462, 1903195, 1963081, 3135941, 8647095, 9851700
- MMP13: DoRothEA-A, ExTRI, GEREDB, NTNU curated, Pavlidis2021, SIGNOR, TFactS, TRRUST; PMID 10779518, 10830307, 10891395, 10911363, 11274169, 11641401, 11689447, 11691923, 11852231, 12032154, 12460732, 14575638 and 23 more
- SESN2: ExTRI, NTNU curated; PMID 22982090
- MSR1: ExTRI, TRRUST; PMID 8114743, 9743233
- HMMR: ExTRI, NTNU curated; PMID 22203674
- CCND1: DoRothEA-A, ExTRI, HTRI, NTNU curated, TFactS, TRRUST; PMID 10066798, 10500157, 10567390, 10790372, 11402335, 11410592, 11432833, 11745411, 12794082, 14672732, 15282324, 15467760 and 26 more
- MSH2: NTNU curated; PMID 14500826
- IL23A (interleukin 23 subunit alpha): CytReg, TRRUST; PMID 17569750, 19592489, 22904313
- MUC5AC: NTNU curated; PMID 16773182, 19956440
- IRAK3: ExTRI, NTNU curated; PMID 22154382
- TH: ExTRI, GEREDB, NTNU curated, TFactS; PMID 1383560, 16515541, 1972929, 19912882, 9645965
- ALDOA: TFactS
- NT5E (5'-nucleotidase ecto): ExTRI, NTNU curated; PMID 21508335
- ACTA1: DoRothEA-A, TRRUST; PMID 1460048
- CYP11A1: ExTRI, GEREDB, TRRUST; PMID 11057754, 11325530, 17210646, 7629150
- OSM (oncostatin M): NTNU curated; PMID 18187666
- RCAN1: GEREDB, SIGNOR; PMID 18641051
- CCN1: ExTRI, NTNU curated; PMID 12939282, 19126648, 21029732
- BCL2L1: ExTRI, NTNU curated, TRRUST; PMID 11278399, 11332715, 15789036, 16911523
- IGF2: ExTRI, TFactS; PMID 14508521
- CXCL2: CytReg, ExTRI, GEREDB, NTNU curated; PMID 12914794, 14597166, 15666090, 19299558
- OPRM1: NTNU curated, TRRUST; PMID 11901219, 18463202, 18523482
- GLS: SIGNOR; PMID 28111979
- TIMP1: ExTRI, GEREDB, NTNU curated, TFactS; PMID 12525489, 15777790, 2159816, 8557686, 8559663, 8601460
- IL7R: ExTRI, GEREDB, NTNU curated; PMID 17442952
- REG3A: NTNU curated; PMID 16522740
- NQO1 (NAD(P)H quinone dehydrogenase 1): DoRothEA-A, ExTRI, GEREDB, HTRI, NTNU curated, TFactS, TRRUST; PMID 11035254, 20833713, 8004128, 8065332, 8375015, 9058597
- CREM: TRRUST; PMID 21757709
- FOS: DoRothEA-A, ExTRI, GEREDB, NTNU curated; PMID 10521486, 10858536, 11950097, 12231642, 12392213, 12760745, 1380150, 14561487, 14684847, 15467742, 1900040, 19255142 and 12 more
- ACTG1 (actin gamma 1): NTNU curated; PMID 16565071
- TGM1: ExTRI, TFactS; PMID 21966511
- KCNAB2: GEREDB; PMID 11571252
- TGFB1: CytReg, DoRothEA-A, ExTRI, NTNU curated, SIGNOR, TFactS; PMID 10843986, 12794825, 15546613, 16327802, 16365456, 16730810, 16978906, 22429882, 23437118, 23762330, 23936544, 7521696 and 3 more
- CX3CL1: CytReg, GEREDB; PMID 12631113, 25040843
- MMP3: ExTRI, GEREDB, TRRUST; PMID 1429874, 14755151, 15777790, 23608488, 8957070, 9334186
- TNFRSF1B: ExTRI, TRRUST; PMID 15798216, 9743209
- PRL: ExTRI, GEREDB, NTNU curated, TFactS; PMID 10652364, 10770493, 15231872, 8114693, 8663380, 9278255
- NAMPT: TRRUST; PMID 16701870
- IFNB1: CytReg, ExTRI, NTNU curated, TRRUST; PMID 10848607, 17376932, 18035482, 20048166, 22065573, 22083261, 9660935
- CASP3: ExTRI, NTNU curated; PMID 21996423
- PAK3: ExTRI, NTNU curated; PMID 17182846, 23818969
- SP3: ExTRI, TFactS; PMID 18342022
- KIF11: ExTRI, NTNU curated; PMID 18845538
- ITGA2: TFactS
- FGFBP1: NTNU curated; PMID 10753873, 10871606, 12670924
- HSPB1: ExTRI, GEREDB, NTNU curated; PMID 12832543, 20566634
- PRKCD: GEREDB; PMID 19116455
- BCL2A1 (BCL2 related protein A1): TFactS
- WEE1: NTNU curated; PMID 11500387
- NOS3 (nitric oxide synthase 3): ExTRI, GEREDB, NTNU curated, TRRUST; PMID 11382920, 16453281, 17919072, 17933457, 18556800, 20371606
- MAP3K1 (mitogen-activated protein kinase kinase kinase 1): ExTRI, NTNU curated, TRRUST; PMID 16452190, 21969564, 9710625
- MAPK8: ExTRI, TRRUST; PMID 10037172, 10092525, 10764760, 10954918, 12162804, 12183409, 12441106, 12637567, 15122763, 15225883, 15483136, 15582605 and 33 more
- TTPA: TFactS
- IFNG: CytReg, DoRothEA-A, ExTRI, HTRI, NTNU curated, TFactS, TRRUST; PMID 11801649, 11943142, 12626576, 12836278, 1314139, 14734615, 15187132, 15522880, 16713974, 17105733, 17556653, 18641343 and 9 more
- AKR1B10: NTNU curated; PMID 19236911, 22329800
- SMAD7: ExTRI, NTNU curated, TFactS, TRRUST; PMID 10843994, 15579469
- GCLC: DoRothEA-A, ExTRI, GEREDB, HTRI, NTNU curated, TRRUST; PMID 10218647, 10350652, 10751553, 11007940, 11233143, 11912197, 16054171, 9610371, 9613591
- CCL15: CytReg; PMID 16364464
- SP1: ExTRI, GEREDB; PMID 11956220, 17195011
- SLC8A1: ExTRI, NTNU curated; PMID 19945464
- IL11 (interleukin 11): CytReg; PMID 12929935, 15546613, 9488674
- IL1B: CytReg, ExTRI, NTNU curated, TRRUST; PMID 10226077, 11145674, 11306276, 14686613, 16365456, 16729332, 17283046, 18566416, 18789903, 20463008, 23608488, 7935377 and 2 more
- BCL2L11: ExTRI, GEREDB; PMID 16153157, 17702754, 21439021, 22869147, 23285061
- XYLT1: NTNU curated; PMID 19762916, 23223231
- CRABP1: NTNU curated; PMID 7556883
- FSHB: ExTRI, NTNU curated, TFactS; PMID 21659477, 23178797, 9794452
- CD44: ExTRI, GEREDB, NTNU curated; PMID 10657993
- VCAM1: GEREDB, TRRUST; PMID 16271621, 9468519
- NCAM1: ExTRI, GEREDB, NTNU curated; PMID 12101231
- IL3: CytReg, ExTRI, TFactS, TRRUST; PMID 1571552, 7579683, 7642615, 8228815, 8454603
- PPARD: DoRothEA-A, ExTRI, HTRI, NTNU curated, TRRUST; PMID 15470497, 18625220
- MUC4 (mucin 4, cell surface associated): ExTRI, NTNU curated; PMID 15461591
- IL10: CytReg, ExTRI; PMID 15699140, 25567680, 28100679
- SPP1: ExTRI, NTNU curated, TFactS; PMID 14990565, 15557322, 15790955, 16491116, 17360982, 19880446, 20339243, 21467818
- TPI1: GEREDB; PMID 15001397
- PPP1R15A: ExTRI, NTNU curated; PMID 15225883
- ERBB2: ExTRI, GEREDB, NTNU curated; PMID 16786139, 21384344
- STAR: ExTRI, NTNU curated, SIGNOR, TRRUST; PMID 14673133, 18755854, 18974265, 18987158, 19022561, 19150388, 21047949, 25001622
- PLAGL1: GEREDB; PMID 16061485
- IL2: CytReg, DoRothEA-A, ExTRI, HTRI, NTNU curated, TFactS, TRRUST; PMID 10320367, 10700231, 10878360, 12370343, 12884855, 16116194, 17097050, 1737937, 1740667, 19181930, 20557936, 21832163 and 17 more
- KRT16: ExTRI, SIGNOR, TRRUST; PMID 12954631, 16214953
- MTHFR: GEREDB; PMID 18065414
- MET: ExTRI, TFactS; PMID 20862675
- MAT2A: ExTRI, TRRUST; PMID 14530285
- ITGAX: DoRothEA-A, ExTRI, HTRI, NTNU curated, TFactS, TRRUST; PMID 8621914, 8649405, 8649434, 9295357
- AREG: ExTRI, NTNU curated; PMID 20308529, 22570239
- AGT: NTNU curated; PMID 18309110, 19220857
- CEBPB: ExTRI, NTNU curated; PMID 12215258
- IL31: CytReg; PMID 25595785
- GNRHR: ExTRI, TFactS; PMID 15226417
- CP: ExTRI, NTNU curated; PMID 14996741
- MMP9: DoRothEA-A, ExTRI, NTNU curated, TFactS, TRRUST; PMID 10935492, 11326313, 11429784, 11774399, 15708369, 15777790, 15949416, 16014933, 16554298, 16798740, 17572495, 18809380 and 5 more
- BEX2: ExTRI, TRRUST; PMID 20482821, 21384344
- CTSL: TRRUST; PMID 9038212
- MMP12: DoRothEA-A, HTRI, NTNU curated, TRRUST; PMID 10807873, 11444842, 12622720, 15702969, 22652451
- SNCG: ExTRI, NTNU curated; PMID 10412766, 11526506, 12072430, 16989287
- ERCC1: NTNU curated; PMID 10228559, 16426580
- TPSAB1: GEREDB, TFactS; PMID 11157480, 15464728, 16730810
- SCGB1A1: TFactS
- CYP4B1: NTNU curated; PMID 15048876
- UPP1: NTNU curated; PMID 12874036
- SLC10A2 (solute carrier family 10 member 2): ExTRI, GEREDB; PMID 12454857, 16890608, 24309182
- SIRT1: ExTRI, NTNU curated; PMID 22610349, 23161884
- TGFBR2: TFactS
- SLC6A6: ExTRI, GEREDB; PMID 20804603
- ITGB1: GEREDB; PMID 17384273
- TCIRG1: NTNU curated; PMID 17419679
- F2R (coagulation factor II thrombin receptor): NTNU curated; PMID 21966428
